CRABP2+RARB+RXRB
Organism: Homo sapiens
Identifier: complex of P10826_P28702_P29373

Regulation collected from pathway and interaction resources:
- Signalling regulators without a cited paper, each acts on CRABP2+RARB+RXRB: ALDH1A1, ALDH1A2, ALDH1A3 [CellChatDB, CellPhoneDB]

Intercellular roles and location: intracellular, receptor, transmembrane